Corrinoid-Fe-S-proteins (cpd26754) in ModelSEED biochemistry

MetaCyc Corrinoid-Fe-S-proteins

Formed in:
- Tetrahydrofolate + Methylated-corrinoid-Fe-S-Proteins <=> 5-Methyltetrahydrofolate + Corrinoid-Fe-S-proteins (rxn20191, EC 2.1.1.-)
- tetrahydrosarcinapterin + Methylated-corrinoid-Fe-S-Proteins <=> 5-Methyl-H4SPT + Corrinoid-Fe-S-proteins (rxn23239, EC 2.1.1.245)
Consumed in:
- Acetyl-CoA + Corrinoid-Fe-S-proteins <=> CoA + CO + Methylated-corrinoid-Fe-S-Proteins (rxn19033, EC 2.3.1.169)